Relations of Homo sapiens CFAP61 in Comparative Toxicogenomics Database, through Pathway Commons
Pathway Commons computed the links between genes from records about chemicals. Many just mean that two genes share a chemical or a treatment in the cited papers.

CFAP61 has its state changed by CXCL8 [PMID 25435355, 28238931]; HSPA1A [PMID 25435355, 31730894].
CFAP61 is affected by 3-methylcholanthrene [PMID 20348232]; 4,4'-sulfonyldiphenol [PMID 31601247]; Aflatoxin B2 alpha [PMID 30157460]; N-methyl-4-phenylpyridinium [PMID 24810058]; acrylamide [PMID 32763439]; aflatoxin B1 [PMID 27153756]; benzo[a]pyrene [PMID 25435355, 30157460]; benzo[e]pyrene [PMID 30157460]; bisphenol F [PMID 31601247]; doxorubicin [PMID 29803840]; fulvestrant [PMID 31601247]; methapyrilene [PMID 30157460]; rotenone [PMID 29955902]; sodium arsenite [PMID 21457566]; tebuconazole [PMID 30458266]; tunicamycin [PMID 22378314]; valproic acid [PMID 29154799].
CFAP61 is in a complex with AHR.